Published model iRS1597: Ethylbenzene degradation
Organism: Arabidopsis thaliana
3 reactions and 7 genes.
The model file names no subsystems; reactions are grouped by the subsystem or pathway that their identifiers have in BiGG, VMH, KEGG or MetaCyc, so a group may be only a fragment of its pathway.

- 1 (S)-1-Phenylethanol => Acetophenone in the cytoplasm. R05352_c, encoded by AT1G18270 or (AT3G03330 and IBR1).
- ATP + CoA + Benzoyl acetate <=> Diphosphate + AMP + H+ + Benzoyl acetyl-CoA in the cytoplasm. Benzoyl acetate: CoA ligase, encoded by OPCL1.
- CoA + Benzoyl acetyl-CoA => Acetyl-CoA + S-Benzoate coenzyme A in the cytoplasm. R05506_c, encoded by PKT4 or (PKT3 and KAT5).

Genes: AT1G18270, AT3G03330, IBR1, OPCL1, PKT4, PKT3, KAT5